Organism: Drosophila melanogaster
Source: DroID transcription factor to gene interactions

Targets from REDfly-18-JAN-11 (2):
rpr, Tl

Transcription factor: Doc1 (Dorsocross1)
